MNXR187999: heme oxygenase (biliverdin-producing)

Reaction: Fe(2+) (MNXM1370983) + biliverdin IXalpha (MNXM416) + carbon monoxide(1+) (MNXM726638) + 3 Flavin (MNXM729101) + 3 H2O (WATER) = 3 Reduced flavin (MNXM728242) + 3 O2 (MNXM735438) + Heme (MNXM78362)
Not balanced or not checked.
EC numbers: 1.14.14.18 (heme oxygenase (biliverdin-producing))

The same reaction in each source database:
- ModelSEED rxn48433: 3 O2 + Heme + 3 Reduced flavin = 3 H2O + CO + Biliverdin + Fe+2 + 3 Flavin
